Reaction: (5-L-Glutamyl)-peptide + Se-Methylselenocysteine <-> Peptide + gamma-Glutamyl-Se-methylselenocysteine (SABIO-RK)